Formation, Liver fibrosis
Key event 840, AOP-Wiki

Level of organisation: Tissue
Organ: liver
Component: process liver fibrosis (MP:0003333), object liver (UBERON:0002107), action occurrence
Upstream events: Induction, Microvesicular fat; Formation, Mallory body

Part of:
- Phospholipase A2 (LPLA2) inhibitors leading to hepatotoxicity (AOP 130, as adverse outcome)